# CASK
Type: protein
Organism: Homo sapiens
Identifier: O14936
Protein name: Peripheral plasma membrane protein CASK

Targets:
1. CASK up-regulates Exocytosis (phenotype) (indirect). PMID 11036064
2. CASK up-regulates Synaptic_vesicle_exocytosis (phenotype) (indirect). PMID 16842202
3. CASK up-regulates TBR1 by binding. PMID 10749215
4. CASK is a component of CASK-Mint1-Veli complex (complex). PMID 16842202